5-(carboxyamino)imidazole ribonucleotide synthase
EC 6.3.4.18
Class: Ligases > Forming carbon-nitrogen bonds > Other carbon-nitrogen ligases
Systematic name: 5-amino-1-(5-phospho-D-ribosyl)imidazole:carbon-dioxide ligase (ADP-forming)
Also called: N5-CAIR synthetase; N5-carboxyaminoimidazole ribonucleotide synthetase; PurK

Reaction
ATP + 5-amino-1-(5-phospho-D-ribosyl)imidazole + HCO3- = ADP + phosphate + 5-carboxyamino-1-(5-phospho-D-ribosyl)imidazole

Reactions in KEGG
ATP + Aminoimidazole ribotide + HCO3- <=> ADP + Orthophosphate + 5-Carboxyamino-1-(5-phospho-D-ribosyl)imidazole (R07404)

Substrates
ATP; 5-amino-1-(5-phospho-D-ribosyl)imidazole; HCO3-

Products
ADP; phosphate; 5-carboxyamino-1-(5-phospho-D-ribosyl)imidazole

Pathways
Purine metabolism (map00230)
Metabolic pathways (map01100)
Biosynthesis of secondary metabolites (map01110)

Comment
In Escherichia coli, this enzyme, along with EC 5.4.99.18, 5-(carboxyamino)imidazole ribonucleotide mutase, is required to carry out the single reaction catalysed by EC 4.1.1.21, phosphoribosylaminoimidazole carboxylase, in vertebrates. Belongs to the ATP grasp protein superfamily [3]. Carboxyphosphate is the putative acyl phosphate intermediate. Involved in the late stages of purine biosynthesis.

Orthologs
5-(carboxyamino)imidazole ribonucleotide synthase (purK, K01589): E. coli purK

History
EC 6.3.4.18 created 2006

References
Meyer E et al. Purification and characterization of the purE, purK, and purC gene products: identification of a previously unrecognized energy requirement in the purine biosynthetic pathway. Biochemistry 31:5022-32 (1992) PMID:1534690
Mueller EJ et al. N5-carboxyaminoimidazole ribonucleotide: evidence for a new intermediate and two new enzymatic activities in the de novo purine biosynthetic pathway of Escherichia coli. Biochemistry 33:2269-78 (1994) PMID:8117684
Thoden JB et al. Three-dimensional structure of N5-carboxyaminoimidazole ribonucleotide synthetase: a member of the ATP grasp protein superfamily. Biochemistry 38:15480-92 (1999) PMID:10569930
